Pathway: 5-methoxycarbonylmethyl-2-thiouridine-tRNA biosynthesis
Organism: Debaryomyces hansenii (strain ATCC 36239 / CBS 767 / BCRC 21394 / JCM 1990 / NBRC 0083 / IGC 2968) (Yeast) (Torulaspora hansenii)

Class: tRNA modification

Member: Cytoplasmic tRNA 2-thiolation protein 2, gene NCS2 (DEHA2F20504g), UniProt Q6BKN2
  Location: Cytoplasm
  Function: Plays a central role in 2-thiolation of mcm(5)S(2)U at tRNA wobble positions of tRNA(Lys), tRNA(Glu) and tRNA(Gln). May act by forming a heterodimer with NCS6 that ligates sulfur from thiocarboxylated URM1 onto the uridine of tRNAs at wobble position. Prior mcm(5) tRNA modification by the elongator complex is required for 2-thiolation. May also be involved in protein urmylation.
  Evidence for the pathway: by sequence model
Member: Cytoplasmic tRNA 2-thiolation protein 1, gene NCS6 (DEHA2G02728g), UniProt B5RV24, EC 2.7.7.-
  Location: Cytoplasm
  Function: Plays a central role in 2-thiolation of mcm(5)S(2)U at tRNA wobble positions of tRNA(Lys), tRNA(Glu) and tRNA(Gln). Directly binds tRNAs and probably acts by catalyzing adenylation of tRNAs, an intermediate required for 2-thiolation. It is unclear whether it acts as a sulfurtransferase that transfers sulfur from thiocarboxylated URM1 onto the uridine of tRNAs at wobble position. Prior mcm(5) tRNA modification by the elongator complex is required for 2-thiolation. May also be involved in protein urmylation.
  Evidence for the pathway: by sequence model
Member: Adenylyltransferase and sulfurtransferase UBA4, gene UBA4 (DEHA2G14696g), UniProt Q6BHZ2, EC 2.7.7.-, 2.8.1.-
  Cofactors: Zn(2+)
  Location: Cytoplasm, cytosol
  Function: Plays a central role in 2-thiolation of mcm(5)S(2)U at tRNA wobble positions of cytosolic tRNA(Lys), tRNA(Glu) and tRNA(Gln). Acts by mediating the C-terminal thiocarboxylation of sulfur carrier URM1. Its N-terminus first activates URM1 as acyl-adenylate (-COAMP), then the persulfide sulfur on the catalytic cysteine is transferred to URM1 to form thiocarboxylation (-COSH) of its C-terminus. The reaction probably involves hydrogen sulfide that is generated from the persulfide intermediate and that acts as a nucleophile towards URM1. Subsequently, a transient disulfide bond is formed. Does not use thiosulfate as sulfur donor; NFS1 probably acting as a sulfur donor for thiocarboxylation reactions. Prior mcm(5) tRNA modification by the elongator complex is required for 2-thiolation. May also be involved in protein urmylation.
  Evidence for the pathway: by sequence model
Member: Ubiquitin-related modifier 1, gene URM1 (DEHA2B15466g), UniProt Q6BVZ7
  Location: Cytoplasm
  Function: Acts as a sulfur carrier required for 2-thiolation of mcm(5)S(2)U at tRNA wobble positions of cytosolic tRNA(Lys), tRNA(Glu) and tRNA(Gln). Serves as sulfur donor in tRNA 2-thiolation reaction by being thiocarboxylated (-COSH) at its C-terminus by the MOCS3 homolog UBA4. The sulfur is then transferred to tRNA to form 2-thiolation of mcm(5)S(2)U. Prior mcm(5) tRNA modification by the elongator complex is required for 2-thiolation. Also acts as a ubiquitin-like protein (UBL) that is covalently conjugated via an isopeptide bond to lysine residues of target proteins such as AHP1. The thiocarboxylated form serves as substrate for conjugation and oxidative stress specifically induces the formation of UBL-protein conjugates.
  Evidence for the pathway: by sequence model
